Pathway figure: Liposomal Delivery of Allolobophora caliginosa Coelomic Fluid Attenuates Myocardial Infarction by Suppressing Oxidative Damage, Inflammation, and Apoptosis
Paper: Liposomal Delivery of Allolobophora caliginosa Coelomic Fluid Attenuates Myocardial Infarction by Suppressing Oxidative Damage, Inflammation, and Apoptosis. Asmaa E. Farouk, et al. Appl Biochem Biotechnol. 2025 Jul 16;197(9). PMC12568827, F9

Caption: A representative diagram showing the molecular pathway for the liposomal delivery of ACCF in treating myocardial infarction
